# SSX4 (SSX family member 4)

Organism: Homo sapiens
Source: CollecTRI2
Regulator class: candidate transcription cofactor
Content: signed links from curated resources and from text mining of abstracts (ExTRI2); counts in brackets are statements of an increase or a decrease

Repressed targets (1):
- SYT1 (synaptotagmin 1): ExTRI2; PMID 11368913
